Organism: Rattus norvegicus
Source: PhosphoSitePlus regulatory sites

Modified sites with a known effect (5):
- S154 phosphorylation: GDLFTRLsKEVMFTE | domain Pkinase | function: molecular association, regulation; intracellular localization; enzymatic activity, induced | protein binding: 14-3-3 beta (induced) | note: !4-3-3  binding inhibits S363 andd S380 phosphorylation and enzyme activity.; 14-3-3B binding in vitro and in vivo | PMID 12618428
- S221 phosphorylation: DHEKKAYsFCGTVEY | domain Pkinase | function: molecular association, regulation; intracellular localization; enzymatic activity, inhibited; phosphorylation; enzymatic activity, induced | process: cell growth, induced; apoptosis, inhibited; translation, induced | protein binding: PKAR1A (disrupted); PKAR1A (induced) | note: induces eEF2K phosphorylation | PMID 20048145; 22130794; 35648763
- S363 phosphorylation: TSRTPRDsPGIPPSA | domain Pkinase_C | function: activity, induced | PMID 9430688
- S380 phosphorylation: HQLFRGFsFVATGLM | domain Pkinase_C | function: activity, induced; intracellular localization; phosphorylation; enzymatic activity, induced | process: cell growth, induced; translation, induced | note: induces eEF2K phosphorylation | PMID 12618428; 35648763; 9430688
- T573 phosphorylation: AENGLLMtPCYTANF | domain Pkinase | function: activity, induced; phosphorylation; enzymatic activity, induced | process: cell growth, induced; translation, induced | note: induces eEF2K phosphorylation | PMID 35648763; 9430688

Protein: Rps6ka1 (ribosomal protein S6 kinase A1)
Protein type: EC 2.7.11.1; KINASE; Kinase, protein; Protein kinase, AGC; Protein kinase, Ser/Thr (non-receptor); Translation
UniProt: Q63531
